MNXR204080: reaction in the MetaNetX namespace

Reaction: diphosphate (MNXM11) + Octadecanoyl-ACP (n-C18:0ACP) (MNXM1564046) + AMP (MNXM728294) = acyl carrier protein (MNXM1563620) + octadecanoate (MNXM236) + ATP (MNXM3)
Not balanced or not checked.

The same reaction in each source database:
- VMH AACPS6: ATP + acyl carrier protein + octadecanoate (n-C18:0) => Diphosphate + AMP + Octadecanoyl-ACP (n-C18:0ACP)
